Curated chemical-gene interactions, Comparative Toxicogenomics Database
Organism: Rattus norvegicus

Interactions in context:
- the compound inhibits the reaction [Dinoprostone results in decreased expression of ACTA1 mRNA] (PMID 18030065)

Compound: 4-(4-cyano-2-(2-(4-fluoronaphthalen-1-yl)propionylamino)phenyl)butyric acid (MeSH C487890)
